hsa-miR-593-3p
Mus musculus, miRTarBase

Content: experimentally tested microRNA to target interactions; genes are those of the organism named

Weak evidence from HITS-CLIP聽, PMID 24038734 (1):
Cd93
